A lipid-related gene of Mus musculus (LIPID MAPS Proteome Database).

EC Number: 2.8.2.5
Catalytic Activity: 3'-phosphoadenylyl sulfate + chondroitin = adenosine 3',5'-bisphosphate + chondroitin 4'-sulfate.
Function: Catalyzes the transfer of sulfate to position 4 of the N-acetylgalactosamine (GalNAc) residue of chondroitin and desulfated dermatan sulfate. Chondroitin sulfate constitutes the predominant proteoglycan present in cartilage and is distributed on the surfaces of many cells and extracellular matrices. Activity toward partially desulfated dermatan sulfate is however lower. Does not form 4, 6-di-O-sulfated GalNAc when chondroitin sulfate C is used as an acceptor (By similarity). {ECO:0000250}.
Similarity: Belongs to the sulfotransferase 2 family. {ECO:0000305}.
Subcellular Location: Golgi apparatus membrane {ECO:0000250}; Single-pass type II membrane protein {ECO:0000250}.
KEGG pathways: Glycosaminoglycan biosynthesis - chondroitin sulfate / dermatan sulfate
Reactome pathways: Chondroitin sulfate biosynthesis
GO function: chondroitin 4-sulfotransferase activity (ISS)
GO process: carbohydrate biosynthetic process (IEA); chondroitin sulfate biosynthetic process (ISS); dermatan sulfate biosynthetic process (ISS)
GO component: Golgi apparatus (IEA); integral component of membrane (IEA)
Domains: Carbohydrate sulfotransferase-related; Sulfotransferase

This is Chst12, carbohydrate sulfotransferase 12 (Mus musculus).